# UDP-2-acetamido-2-deoxy-ribo-hexuluronate aminotransferase
KEGG ortholog K13017
Symbol: wbpE, wlbC
EC: 2.6.1.98

## Reactions catalysed
- UDP-2-acetamido-2-deoxy-alpha-D-ribo-hex-3-uluronate + L-Glutamate <=> UDP-2-acetamido-3-amino-2,3-dideoxy-alpha-D-glucuronate + 2-Oxoglutarate (R10141)

## Pathways
- O-Antigen nucleotide sugar biosynthesis (map00541)
- Metabolic pathways (map01100)
- Biosynthesis of nucleotide sugars (map01250)

## Modules
- UDP-ManNAc3NAcA biosynthesis, UDP-GlcNAc => UDP-ManNAc3NAcA (M01035)

## Functional classification
- KEGG Orthology (KO) > Brite Hierarchies > Protein families: metabolism > Amino acid related enzymes
- Enzymes > 2. Transferases > 2.6  Transferring nitrogenous groups > 2.6.1  Transaminases > 2.6.1.98  UDP-2-acetamido-2-deoxy-ribo-hexuluronate aminotransferase
- Amino acid related enzymes > Aminotransferase (transaminase) > Others

## Genes in model organisms
- Pseudomonas aeruginosa PAO1: wbpE

## Cross-references
- COG: COG0399

## References
- Burrows LL et al. Molecular characterization of the Pseudomonas aeruginosa serotype O5 (PAO1) B-band lipopolysaccharide gene cluster. Mol Microbiol 22:481-95 (1996) PMID:8939432
- Larkin A and Imperiali B. Biosynthesis of UDP-GlcNAc(3NAc)A by WbpB, WbpE, and WbpD: enzymes in the Wbp pathway responsible for O-antigen assembly in Pseudomonas aeruginosa PAO1. Biochemistry 48:5446-55 (2009) doi:10.1021/bi900186u
